Antimicrobials (part 1 of 2)
KEGG BRITE hierarchy br08307

[Antivirals]
Entry, fusion or uncoating inhibitor
  HIV gp41/gp120
    D02499 Enfuvirtide (USAN/INN)
    D10707 Fostemsavir (USAN)
    D10708 Fostemsavir tromethamine (USAN)
    D13020 Labuvirtide (INN)
    D10734 Temsavir (USAN/INN)
    D12626 Zinlirvimab (USAN/INN)
    D12630 Teropavimab (USAN/INN)
    D13297 Lotivibart (USAN/INN)
  CCR5 antagonist
    D03210 Ancriviroc (USAN/INN)
    D06557 Aplaviroc hydrochloride (USAN)
    D09878 Cenicriviroc (USAN/INN)
    D09879 Cenicriviroc mesylate (USAN)
    D06670 Maraviroc (JAN/INN)
    D06297 Vicriviroc maleate (USAN)
    D11399 Leronlimab (USAN/INN)
  CD4 antibody
    D09575 Ibalizumab (USAN/INN)
  HIV core protein inhibitor
    D12161 Lenacapavir (USAN/INN)
    D12162 Lenacapavir sodium (JAN/USAN)
  Hepatitis virus antigen
    D06259 Tuvirumab (USAN/INN)
    D12631 Tobevibart (USAN/INN)
    D11877 Bulevirtide (USAN/INN)
    D11878 Bulevirtide acetate
    D13237 Libevitug (INN)
  HBV core protein inhibitor
    D12054 Vebicorvir (USAN/INN)
    D12126 Bersacapavir (USAN/INN)
    D12503 Linvencorvir (USAN/INN)
    D13318 Pevifoscorvir sodium (USAN)
    D13330 Pevifoscorvir (USAN)
  RSV nucleoprotein inhibitor
    D12958 Zelicapavir (USAN/INN)
  Interferon
    D03305 Interferon alfa (NAMALWA) (JP19)
    D03304 Interferon beta (JAN)
    D02745 Interferon alfa-2b (USAN)
    D02748 Peginterferon alfa-2b (USAN/INN)
    D02747 Peginterferon alfa-2a (USAN/INN)
    D02744 Interferon alfacon-1 (USAN/INN)
    D12248 Peginterferon alfacon-2 (INN)
  Influenza virus hemagglutinin
    D11381 Gedivumab (USAN)
    D11483 Lesofavumab (USAN/INN)
    D12894 Sonavibart (USAN)
  Influenza virus uncoating inhibitor
    D07441 Amantadine (INN)
    D00777 Amantadine hydrochloride (JP19/USP)
    D08483 Rimantadine (INN)
    D00901 Rimantadine hydrochloride (USP)
    D10153 Radavirsen (USAN)
  RSV F protein
    D02737 Palivizumab (USAN/INN)
    D04136 Felvizumab (USAN/INN)
    D06621 Motavizumab (USAN/INN)
    D10991 Suptavumab (USAN/INN)
    D11380 Nirsevimab (USAN)
    D11216 Presatovir (USAN/INN)
    D12153 Clesrovimab (USAN)
    D12200 Sisunatovir (USAN/INN)
    D12201 Sisunatovir hydrochloride (USAN)
  Ebolavirus glycoprotein
    D11922 Atoltivimab, maftivimab and odesivimab
    D11468 Atoltivimab (USAN)
    D11450 Maftivimab (USAN)
    D11921 Odesivimab (USAN)
    D11875 Ansuvimab (USAN)
    D10919 Cosfroviximab (USAN/INN)
    D10948 Larcaviximab (USAN/INN)
    D10974 Porgaviximab (USAN/INN)
  Coronavirus spike protein
    D12014 Sotrovimab (USAN/INN)
    D12142 Casirivimab and imdevimab
    D11936 Bamlanivimab (USAN)
    D11944 Etesevimab (USAN)
    D11938 Casirivimab (USAN)
    D11939 Imdevimab (USAN)
    D12174 Bebtelovimab (USAN)
    D12199 Plutavimab (USAN)
    D12241 Regdanvimab (INN)
    D12254 Amubarvimab (USAN)
    D12267 Romlusevimab (USAN)
    D12302 Beludavimab (USAN)
    D12322 Crexavibart (USAN/INN)
    D12325 Ogalvibart (USAN/INN)
    D12389 Adintrevimab (USAN/INN)
    D12406 Ensovibep (INN)
    D12470 Gorivitug (USAN/INN)
    D12974 Sipavibart (INN)
    D11993 Tixagevimab (USAN)
    D11994 Cilgavimab (USAN)
    D12262 Tixagevimab and cilgavimab
    D12876 Pemivibart (USAN/INN)
  Enterovirus VP1
    D03874 Disoxaril (USAN/INN)
    D05528 Pleconaril (USAN/INN)
  Herpesvirus glycoprotein
    D03884 Docosanol (USAN)
    D09390 Tecovirimat (USAN/INN)
    D11557 Tecovirimat hydrate (JAN)
    D09852 Regavirumab (JAN/INN)
    D05831 Sevirumab (USAN/INN)
  BKV capsid protein VP1
    D12984 Potravitug (USAN)
    D13212 Traxivitug (USAN/INN)
  Lyssavirus rabies spike protein
    D13355 Mazorelvimab (USAN/INN)
Genome replication inhibitor
  Herpesvirus DNA polymerase inhibitor
    D00222 Acyclovir (USP)
    D02764 Acyclovir sodium (USAN)
    D00342 Idoxuridine (JP19/USP/INN)
    D00406 Vidarabine (USAN)
    D06298 Vidarabine (JAN)
    D06299 Vidarabine phosphate (USAN)
    D06300 Vidarabine sodium phosphate (USAN)
    D00333 Ganciclovir (JAN/USP/INN)
    D04301 Ganciclovir sodium (USAN)
    D00317 Famciclovir (JAN/USP/INN)
    D08664 Valaciclovir (INN)
    D00398 Valacyclovir hydrochloride (USP)
    D10518 Valaciclovir hydrochloride hydrate (JAN)
    D00273 Cidofovir (USAN/INN)
    D05407 Penciclovir (USAN/INN)
    D02124 Penciclovir sodium (USAN)
    D02495 Valganciclovir (INN)
    D03256 Valganciclovir hydrochloride (JAN/USP)
    D07249 Brivudine (INN)
    D10632 Filociclovir (USAN/INN)
    D03690 Desciclovir (USAN/INN)
    D01734 Sorivudine (JAN/USAN/INN)
    D00579 Foscarnet sodium (USP/INN)
    D02267 Foscarnet sodium hydrate (JAN)
    D04254 Fosfonet sodium (USAN/INN)
    D03956 Edoxudine (USAN/INN)
    D04180 Fiacitabine (USAN/INN)
    D04181 Fialuridine (USAN/INN)
    D05250 Omaciclovir (USAN/INN)
    D06275 Valomaciclovir stearate (USAN)
    D11627 Acyclovir and hydrochortisone
    D00391 Trifluridine (JAN/USP/INN)
  HBV reverse transcriptase inhibitor
    D00353 Lamivudine (JAN/USP/INN)
    D06074 Tenofovir (USAN)
    D01982 Tenofovir disoproxil fumarate (JAN/USAN)
    D11391 Tenofovir disoproxil maleate
    D10834 Tenofovir disoproxil phosphate
    D02768 Adefovir (USAN/INN)
    D01655 Adefovir dipivoxil (USAN)
    D07896 Entecavir (INN)
    D04008 Entecavir (USP)
    D06675 Telbivudine (USAN/INN)
    D03537 Clevudine (USAN)
    D10428 Tenofovir alafenamide (USAN/INN)
    D10605 Tenofovir alafenamide fumarate (JAN/USAN)
    D05588 Pradefovir mesylate (USAN)
    D06196 Torcitabine (USAN/INN)
    D10894 Valtorcitabine (INN)
    D06278 Valtorcitabine dihydrochloride (USAN)
    D04757 Lobucavir (USAN/INN)
  HIV reverse transcriptase inhibitor
    D00413 Zidovudine (JP19/USP/INN)
    D00296 Didanosine (JAN/USP/INN)
    D00412 Zalcitabine (JAN/USP/INN)
    D00445 Stavudine (USAN/INN)
    D07057 Abacavir (INN)
    D02734 Abacavir succinate (USAN)
    D00891 Abacavir sulfate (JAN/USP)
    D01199 Emtricitabine (JAN/USAN/INN)
    D02830 Alovudine (USAN/INN)
    D02890 Amdoxovir (USAN/INN)
    D03981 Elvucitabine (USAN/INN)
    D04759 Lodenosine (USAN)
    D06580 Dexelvucitabine (USAN/INN)
    D10550 Censavudine (USAN)
    D00435 Nevirapine (JAN/USP/INN)
    D07782 Delavirdine (INN)
    D00895 Delavirdine mesylate (USAN)
    D00896 Efavirenz (JAN/USP/INN)
    D04112 Etravirine (JAN/USAN/INN)
    D09720 Rilpivirine (JAN/USAN/INN)
    D09958 Rilpivirine hydrochloride (JAN/USAN)
    D10624 Doravirine (JAN/USAN/INN)
    D13018 Elsulfavirine (INN)
    D01055 Emivirine (USAN/INN)
    D03001 Atevirdine mesylate (USAN)
    D03371 Capravirine (USAN/INN)
    D04786 Loviride (USAN/INN)
    D09634 Lersivirine (USAN/INN)
    D09906 Fosdevirine (USAN/INN)
    D11246 Dapivirine (USAN/INN)
    D05695 Raluridine (USAN)
    D11721 Rovafovir etalafenamide (USAN)
    D11722 Rovafovir etalafenamide citrate (USAN)
    D11432 Islatravir (USAN)
    D11914 Islatravir hydrate (JAN/USAN)
    D12288 Ulonivirine (USAN)
    D13189 Alimatravir (USAN)
    D07507 Zidovudine and lamivudine
    D08775 Abacavir sulfate and lamivudine
    D02297 Emtricitabine and tenofovir disoproxil
    D10838 Abacavir, lamivudine and zidovudine
    D10851 Efavirenz, emtricitabine and tenofovir disoproxil
    D10571 Rilpivirine hydrochloride, tenofovir disoproxil fumarate and emtricitabine
    D11392 Efavirenz, lamivudine and tenofovir disoproxil fumarate
    D11395 Lamivudine and tenofovir disoproxil
    D10835 Emtricitabine and tenofovir alafenamide
    D10836 Emtricitabine, rilpivirine and tenofovir alafenamide
    D11396 Doravirine, lamivudine and tenofovir disoproxil
    D11521 Lamivudine, nevirapine and zidovudine
    D13246 Doravirine and islatravir
  HIV integrase inhibitor
    D06676 Raltegravir (INN)
    D07133 Raltegravir potassium (JAN/USAN)
    D06677 Elvitegravir (JAN/USAN)
    D10066 Dolutegravir (USAN)
    D10113 Dolutegravir sodium (JAN/USAN)
    D10548 Cabotegravir (JAN/USAN/INN)
    D10549 Cabotegravir sodium (JAN/USAN)
    D10909 Bictegravir (USAN/INN)
    D10910 Bictegravir sodium (JAN/USAN)
    D10756 Elvitegravir, cobicistat, emtricitabine and tenofovir disoproxil
    D10600 Dolutegravir, abacavir and lamivudine
    D10754 Lamivudine and raltegravir
    D10755 Elvitegravir, cobicistat, emtricitabine and tenofovir alafenamide
    D11039 Bictegravir, emtricitabine and tenofovir alafenamide
    D11282 Dolutegravir sodium and rilpivirine hydrochloride
    D11522 Dolutegravir and lamivudine
    D11966 Cabotegravir and rilpivirine
  HCV NS5A/NS5B inhibitor
    D10065 Daclatasvir (USAN)
    D10105 Daclatasvir dihydrochloride (USAN)
    D10442 Ledipasvir (USAN/INN)
    D10599 Ledipasvir acetonate (JAN)
    D10576 Ombitasvir (USAN/INN)
    D10598 Ombitasvir hydrate (JAN)
    D10625 Elbasvir (JAN/USAN/INN)
    D10665 Samatasvir (USAN/INN)
    D10806 Velpatasvir (JAN/USAN/INN)
    D10816 Pibrentasvir (JAN/USAN/INN)
    D11217 Ruzasvir (USAN/INN)
    D12247 Coblopasvir (INN)
    D12744 Ravidasvir (USAN/INN)
    D12745 Ravidasvir hydrochloride (USAN)
    D00423 Ribavirin (JP19/USP/INN)
    D10366 Sofosbuvir (JAN/USAN/INN)
    D10553 Dasabuvir (USAN/INN)
    D10581 Dasabuvir sodium hydrate
    D06651 Taribavirin hydrochloride (USAN)
    D10610 Beclabuvir (USAN/INN)
    D10611 Beclabuvir hydrochloride (JAN/USAN)
    D10554 Deleobuvir (USAN/INN)
    D09616 Filibuvir (USAN/INN)
    D10477 Mericitabine (USAN/INN)
    D08951 Nesbuvir (USAN)
    D10165 Setrobuvir (USAN)
    D09971 Tegobuvir (USAN/INN)
    D09028 Valopicitabine dihydrochloride (USAN)
    D11364 Adafosbuvir (USAN)
    D10622 Deleobuvir sodium (JAN/USAN)
    D10425 Lomibuvir (USAN/INN)
    D10996 Uprifosbuvir (USAN/INN)
    D09582 Balapiravir (USAN/INN)
    D09583 Balapiravir hydrochloride (USAN)
    D12255 Bemnifosbuvir (USAN)
    D12260 Bemnifosbuvir sulfate (USAN)
    D10578 Ledipasvir and sofosbuvir
    D10827 Sofosbuvir and velpatasvir
  Other inhibitor
    D11278 Baloxavir (USAN)
    D11021 Baloxavir marboxil (JAN/USAN/INN)
    D09537 Favipiravir (JAN/USAN/INN)
    D11287 Pimodivir (USAN/INN)
    D11367 Pimodivir hydrochloride (USAN)
    D11472 Remdesivir (JAN/USAN)
    D11943 Molnupiravir (JAN/USAN)
    D12776 Obeldesivir (JAN/USAN/INN)
    D10547 Brincidofovir (JAN/USAN)
    D11316 Lumicitabine (USAN)
    D01995 Inosine pranobex (JAN)
    D04859 Maribavir (JAN/USAN/INN)
    D10801 Letermovir (JAN/USAN/INN)
    D10564 Amenamevir (JAN/INN)
    D12811 Pritelivir (USAN/INN)
    D12812 Pritelivir mesylate (USAN)
    D06555 Amolimogene bepiplasmid (USAN)
    D06666 Verpasep caltespen (USAN/INN)
    D02500 Imiquimod (JAN/USP/INN)
Polyprotein cleavage inhibitor
  HIV protease inhibitor
    D00429 Saquinavir (JAN/USP/INN)
    D01160 Saquinavir mesylate (USP)
    D03833 Indinavir (USAN)
    D00897 Indinavir sulfate (USP)
    D02861 Indinavir sulfate ethanolate (JAN)
    D00427 Ritonavir (JAN/USP/INN)
    D08259 Nelfinavir (INN)
    D00899 Nelfinavir mesylate (USAN/INN)
    D00894 Amprenavir (JAN/USAN/INN)
    D02497 Fosamprenavir (INN)
    D02867 Fosamprenavir calcium hydrate (JAN)
    D03835 Fosamprenavir calcium (USAN)
    D03837 Fosamprenavir sodium (USAN)
    D07471 Atazanavir (INN)
    D01276 Atazanavir sulfate (JAN/USAN)
    D08605 Tipranavir (INN)
    D03843 Tipranavir disodium (USAN)
    D03656 Darunavir (USAN/INN)
    D06478 Darunavir ethanolate (JAN)
    D01425 Lopinavir (JAN/USP/INN)
    D03253 Brecanavir (USAN)
    D03839 Droxinavir hydrochloride (USAN)
    D03840 Palinavir (USAN/INN)
    D03842 Telinavir (USAN/INN)
    D05538 Mozenavir (INN)
    D02498 Lopinavir and ritonavir
    D10832 Darunavir and cobicistat
    D10753 Atazanavir and cobicistat
    D11382 Darunavir, cobicistat, emtricitabine and tenofovir alafenamide
  HCV NS3/4A inhibitor
    D09012 Telaprevir (JAN/USAN/INN)
    D08876 Boceprevir (INN/USAN)
    D10462 Faldaprevir sodium (JAN/USAN)
    D10081 Simeprevir (JAN/USAN)
    D10469 Simeprevir sodium (JAN)
    D10093 Asunaprevir (JAN/USAN)
    D11565 Grazoprevir (USAN/INN)
    D10639 Grazoprevir (USAN)
    D10393 Deldeprevir (USAN/INN)
    D10394 Deldeprevir sodium (USAN)
    D10580 Paritaprevir (USAN/INN)
    D10597 Paritaprevir hydrate (JAN)
    D10408 Vedroprevir (USAN/INN)
    D10166 Sovaprevir (USAN)
    D03501 Ciluprevir (USAN/INN)
    D09884 Danoprevir (USAN/INN)
    D09885 Danoprevir sodium (USAN)
    D10814 Glecaprevir (USAN/INN)
    D10815 Glecaprevir hydrate (JAN)
    D09644 Narlaprevir (USAN/INN)
    D09987 Vaniprevir (JAN/USAN/INN)
    D10899 Voxilaprevir (USAN/INN)
    D10582 Dasabuvir, ombitasvir, paritaprevir and ritonavir
    D10745 Ombitasvir, paritaprevir and ritonavir
    D10778 Elbasvir and grazoprevir
    D10900 Sofosbuvir, velpatasvir and voxilaprevir
    D11014 Glecaprevir and pibrentasvir
    D10882 Daclatasvir, asunaprevir and beclabuvir
  HRV 3C protease inhibitor
    D05776 Rupintrivir (USAN/INN)
  SARS-CoV 3C protease inhibitor
    D12269 Nirmatrelvir and ritonavir
    D12244 Nirmatrelvir (JAN/USAN)
    D12619 Ensitrelvir (USAN/INN)
    D12353 Ensitrelvir fumarate (USAN)
    D03506 Cinanserin hydrochloride (USAN)
    D12172 Lufotrelvir (USAN)
    D12522 Pomotrelvir (USAN/INN)
    D12726 Ibuzatrelvir (USAN)
    D12777 Olgotrelvir (USAN)
    D12778 Olgotrelvir sodium (USAN)
    D13030 Zevotrelvir (USAN/INN)
  HIV gag antisense
    D06207 Trecovirsen sodium (USAN)
  HPV E2 antisense
    D02783 Afovirsen sodium (USAN)
  HCMV IE2 antisense
    D07989 Fomivirsen (INN)
    D02736 Fomivirsen sodium (USAN)
  HBV mRNA antisense
    D12615 Bepirovirsen sodium (JAN/USAN)
Virus maturation inhibitor
  HIV maturation inhibitor
    D06564 Bevirimat dimeglumine (USAN)
    D12523 Fipravirimat (USAN/INN)
    D12535 Fipravirimat mesylate (USAN)
    D12944 Zegruvirimat (USAN/INN)
    D12945 Zegruvirimat tosylate (USAN)
  HCV maturation inhibitor
    D03433 Celgosivir hydrochloride (USAN)
Virus release inhibitor
  Neuraminidase inhibitor
    D00902 Zanamivir (USP/INN)
    D01937 Zanamivir hydrate (JAN)
    D08306 Oseltamivir (INN)
    D00900 Oseltamivir phosphate (JAN/USP)
    D03829 Peramivir (USAN/INN)
    D09410 Laninamivir (INN)
    D09547 Laninamivir octanoate hydrate (JAN)
Others
  Natural product
    D05529 Podofilox (USAN)
    D08997 Sinecatechins (USAN)

[Antibacterials]
Cell wall biosynthesis inhibitor, beta-lactam
  beta-Lactamase sensitive penicillin
    D02336 Benzylpenicillin (INN)
    D01053 Penicillin G potassium (USP)
    D02157 Penicillin G benzathine (USP)
    D02461 Penicillin G procaine (USP)
    D05408 Penicillin G sodium (USP)
    D07712 Clemizole penicillin (INN)
    D05411 Penicillin V (USP)
    D00497 Penicillin V potassium (USP)
    D02405 Penicillin V benzathine (USP)
    D02506 Phenoxymethylpenicillin benzathine (JAN)
    D05413 Penicillin V hydrabamine (USP)
    D08360 Phenoxymethylpenicillin calcium
    D08438 Propicillin (BAN)
    D01649 Propicillin potassium (JAN)
    D07235 Azidocillin (INN)
    D07484 Azidocillin sodium salt
    D08350 Pheneticillin (INN)
    D01178 Phenethicillin potassium (JP19)
    D05406 Penamecillin (USAN/INN)
    D07236 Clometocillin (INN)
    D07735 Clometocillin potassium
    D08329 Penethamate hydriodide (BAN)
    D12297 Penicillin G benzathine and penicillin G procaine
  beta-Lactamase resistant penicillin
    D02348 Dicloxacillin (USAN/INN)
    D02137 Dicloxacillin sodium (USP)
    D07733 Cloxacillin (INN)
    D02231 Cloxacillin sodium (USP)
    D03571 Cloxacillin benzathine (USP)
    D02196 Methicillin sodium (USAN)
    D08307 Oxacillin (INN)
    D00929 Oxacillin sodium (JAN/USP)
    D04196 Floxacillin (USAN)
    D01249 Flucloxacillin sodium (JAN)
    D07965 Flucloxacillin sodium salt
    D08017 Flucloxacillin magnesium
    D08242 Nafcillin (INN)
    D00928 Nafcillin sodium (USP)
  Extended spectrum penicillin
    D00204 Ampicillin (USP/INN)
    D01251 Ampicillin hydrate (JP19)
    D02119 Ampicillin sodium (JP19/USP)
    D07570 Ampicillin benzathine
    D08396 Pivampicillin (INN)
    D02508 Pivampicillin hydrochloride (USAN)
    D05520 Pivampicillin pamoate (USAN)
    D05521 Pivampicillin probenate (USAN)
    D07614 Carbenicillin (INN)
    D02190 Carbenicillin disodium (USP)
    D03387 Carbenicillin potassium (USAN)
    D07452 Amoxicillin (INN)
    D00229 Amoxicillin (USP)
    D02925 Amoxicillin sodium (USAN)
    D07621 Carindacillin (INN)
    D01283 Carbenicillin indanyl sodium (USP)
    D07487 Bacampicillin (INN)
    D00927 Bacampicillin hydrochloride (JP19/USAN)
    D04020 Epicillin (USAN/INN)
    D02889 Pivmecillinam (INN)
    D01499 Pivmecillinam hydrochloride (JP19)
    D02339 Azlocillin (USAN/INN)
    D03039 Azlocillin sodium
    D05021 Mezlocillin (USAN/INN)
    D02221 Mezlocillin sodium (JAN)
    D05022 Mezlocillin sodium (USP)
    D02888 Amdinocillin (USAN)
    D08380 Piperacillin (INN)
    D00466 Piperacillin sodium (JP19/USP)
    D02251 Piperacillin (USP)
    D08593 Ticarcillin (INN)
    D02241 Ticarcillin disodium (USP)
    D06137 Ticarcillin cresyl sodium (USAN)
    D06138 Ticarcillin monosodium (USP)
    D07234 Metampicillin (INN)
    D08191 Metampicillin sodium
    D08557 Talampicillin (INN)
    D02201 Talampicillin hydrochloride (JP19/USAN)
    D08534 Sulbenicillin (INN)
    D01489 Sulbenicillin sodium (JP19)
    D06064 Temocillin (USAN)
    D08567 Temocillin disodium salt
    D01074 Hetacillin (USAN/INN)
    D02203 Hetacillin potassium (JAN/USAN)
    D07469 Aspoxicillin (JAN/INN)
    D02504 Aspoxicillin hydrate (JP19)
    D02065 Ampicillin sodium and sulbactam sodium (JP19)
    D02136 Ampicillin and dicloxacillin sodium
    D02502 Ampicillin and cloxacillin
    D00230 Amoxicillin and potassium clavulanate
    D06485 Amoxicillin hydrate and potassium clavulanate
    D02503 Clavulanic acid and ticarcillin
    D02505 Tazobactam and piperacillin (JP19)
  beta-Lactamase inhibitor
    D08533 Sulbactam (INN)
    D02223 Sulbactam sodium (JP19/USP)
    D03705 Sulbactam benzathine (USAN)
    D03706 Sulbactam pivoxil (USAN)
    D12605 Sulbactam and durlobactam
    D00660 Tazobactam (JP19/USP/INN)
    D03707 Tazobactam sodium (JAN/USAN)
    D05972 Sultamicillin (USAN/INN)
    D01668 Sultamicillin tosilate hydrate (JP19)
    D07711 Clavulanic acid (INN)
    D02370 Clavulanate potassium (JP19/USP)
    D10340 Avibactam sodium (JAN)
    D10726 Relebactam (USAN)
    D10998 Vaborbactam (USAN/INN)
    D12817 Enmetazobactam (USAN/INN)
    D12959 Xeruborbactam (USAN/INN)
    D12960 Xeruborbactam sodium (USAN)
    D13311 Zidebactam (USAN/INN)
    D13312 Zidebactam dihydrate
  Other penicillin
    D02199 Carbenicillin phenyl sodium (USAN)
    D08110 Lenampicillin (INN)
    D01696 Lenampicillin hydrochloride (JP19)
    D01334 Cyclacillin (USAN)
    D04270 Fumoxicillin (USAN/INN)
    D05805 Sarmoxicillin (USAN/INN)
    D02415 Apalcillin sodium (USAN)
    D01214 Tobicillin (JAN/INN)
    D05806 Sarpicillin (USAN)
    D04719 Levopropylcillin potassium (USAN)
    D05494 Pirbenicillin sodium (USAN)
    D05496 Piridicillin sodium (USAN)
    D05974 Suncillin sodium (USAN)
    D06113 Thiphencillin potassium (USAN)
  Combination for eradication of H. pylori
    D09742 Lansoprazole, amoxicillin hydrate and metronidazole
    D10246 Omeprazole, clarithromycin and amoxicillin
    D08774 Amoxicillin hydrate, clarithromycin and lansoprazole
    D10519 Rabeprazole, amoxicillin and clarithromycin
    D10520 Rabeprazole, amoxicillin and metronidazole
    D10775 Vonoprazan, amoxicillin and clarithromycin
    D10774 Vonoprazan, amoxicillin and metronidazole
    D12756 Vonoprazan and amoxicillin
    D11858 Omeprazole magnesium, amoxicillin and rifabutin
  First-generation cephalosporin
    D00263 Cefalexin (JP19)
    D00906 Cephalexin (USP)
    D03438 Cephalexin hydrochloride (USP)
    D01075 Cephaloridine (USAN)
    D07635 Cefalotin (BAN)
    D00907 Cephalothin sodium (USP)
    D02299 Cefazolin (USP)
    D00905 Cefazolin sodium (JP19/USP)
    D02226 Cefazolin sodium hydrate (JP19)
    D00257 Cefadroxil (JAN)
    D02353 Cefadroxil (USP)
    D07237 Cefazedone (INN)
    D02406 Cefatrizine (USAN)
    D02711 Propylene glycolate cefatrizine (JP19)
    D07636 Cefapirin (BAN)
    D00908 Cephapirin sodium (USP)
    D07637 Cephapirin benzathine (USP)
    D00264 Cephradine (USP)
    D07629 Cefacetrile (INN)
    D01262 Cephacetrile sodium (USAN)
    D01528 Cefroxadine (USAN)
    D05026 Cefroxadine hydrate (JP19)
    D07656 Ceftezole (INN)
    D01517 Ceftezole sodium (JAN)
  Second-generation cephalosporin
    D02345 Cefoxitin (USAN/INN)
    D00913 Cefoxitin sodium (JAN/USP)
    D00262 Cefuroxime (USAN/INN)
    D00914 Cefuroxime axetil (JP19/USP/INN)
    D00915 Cefuroxime sodium (JAN/USP)
    D03431 Cefuroxime pivoxetil (USAN)
    D02344 Cefamandole (USAN/INN)
    D00909 Cefamandole nafate (USP)
    D02191 Cefamandole sodium (JAN)
    D00256 Cefaclor (JP19)
    D02352 Cefaclor (USP)
    D00260 Cefotetan (JP19/USP/INN)
    D02228 Cefotetan disodium (USP)
    D07644 Cefonicid (INN)
    D00912 Cefonicid sodium (USP)
    D03426 Cefonicid monosodium (USAN)
    D07648 Cefotiam (INN)
    D01415 Cefotiam hexetil hydrochloride (JP19)
    D01819 Cefotiam hydrochloride (JP19/USP)
    D08143 Loracarbef (INN)
    D00916 Loracarbef (USP)
    D00910 Cefmetazole (USP/INN)
    D00911 Cefmetazole sodium (JP19/USP)
    D07651 Cefprozil (INN)
    D00261 Cefprozil (USP)
    D00259 Ceforanide (USP/INN)
    D07642 Cefminox (INN)
    D01909 Cefminox sodium hydrate (JP19)
    D03423 Cefbuperazone (USAN/INN)
    D01736 Cefbuperazone sodium (JP19)
    D07963 Flomoxef (INN)
    D01473 Flomoxef sodium (JP19)
  Third-generation cephalosporin
    D07647 Cefotaxime (INN)
    D00919 Cefotaxime sodium (JP19/USP)
    D07654 Ceftazidime (INN)
    D00921 Ceftazidime (USP)
    D07653 Cefsulodin (INN)
    D02005 Cefsulodin sodium (JP19/USAN)
    D07659 Ceftriaxone (INN)
    D00924 Ceftriaxone sodium (USP)
    D07641 Cefmenoxime (INN)
    D01739 Cefmenoxime hydrochloride (JP19/USP)
    D08109 Latamoxef (INN)
    D02198 Moxalactam disodium (USAN)
    D07658 Ceftizoxime (INN)
    D00923 Ceftizoxime sodium (JP19/USP)
    D09793 Ceftizoxime alapivoxil hydrochloride (JAN)
    D00258 Cefixime (INN)
    D07640 Cefixime (USP)
    D07643 Cefodizime (INN)
    D01863 Cefodizime sodium (JP19)
    D03424 Cefetamet (USAN/INN)
    D01629 Cefetamet pivoxil hydrochloride (JAN)
    D03428 Cefpiramide (USP/INN)
    D01904 Cefpiramide sodium (JP19/USAN)
    D07645 Cefoperazone (INN)
    D00918 Cefoperazone sodium (JP19/USP)
    D07650 Cefpodoxime (INN)
    D00920 Cefpodoxime proxetil (JP19/USP)
    D00922 Ceftibuten (USAN/INN)
    D02121 Ceftibuten hydrate (JP19)
    D00917 Cefdinir (JP19/USP/INN)
    D11571 Cefdinir monohydrate
    D07639 Cefditoren (INN)
    D01628 Cefditoren pivoxil (JP19/USAN)
    D07638 Cefcapene (INN)
    D01680 Cefcapene pivoxil hydrochloride hydrate (JP19)
    D07655 Cefteram (INN)
    D01686 Cefteram pivoxil (JP19)
    D10779 Ceftazidime and avibactam
    D08772 Cefoperazone sodium and sulbactam sodium (JP19)
  Fourth-generation cephalosporin
    D02376 Cefepime (USAN/INN)
    D01157 Cefepime hydrochloride (USP)
    D07649 Cefpirome (INN)
    D01401 Cefpirome sulfate (JP19/USAN)
    D01052 Cefozopran (INN)
    D02233 Cefozopran hydrochloride (JP19)
    D12818 Cefepime hydrochloride and enmetazobactam
    D13313 Cefepime and zidebactam
  Other cephalosporin
    D08885 Ceftobiprole (USAN/INN)
    D08886 Ceftobiprole medocaril sodium (USAN)
    D08884 Ceftaroline fosamil (USAN/INN)
    D01949 Cefaloglycin (JAN)
    D03439 Cephaloglycin (USAN)
    D07646 Cefoselis (INN)
    D02232 Cefoselis sulfate (JAN)
    D03427 Cefpimizole (USAN/INN)
    D01568 Cefpimizole sodium (JAN/USAN)
    D10097 Ceftolozane (USAN)
    D10098 Ceftolozane sulfate (JAN/USAN)
    D03432 Cefuzonam (INN)
    D01687 Cefuzonam sodium (JAN)
    D07652 Cefquinome (INN)
    D03429 Cefquinome sulfate (USAN)
    D01682 Ceftiofur sodium (JAN/USAN)
    D03430 Ceftiofur hydrochloride (USAN)
    D07657 Ceftiofur (INN)
    D01961 Cefmatilen hydrochloride hydrate (JAN)
    D03421 Cefaparole (USAN)
    D03422 Cefazaflur sodium (USAN)
    D03425 Cefetecol (USAN)
    D01054 Cefluprenam (JAN/INN)
    D07634 Cefalonium (BAN)
    D01681 Cefovecin sodium (JAN/USAN)
    D01839 Faropenem sodium hydrate (JP19)
    D08919 Faropenem medoxomil (USAN)
    D05969 Sulopenem (USAN/INN)
    D09672 Sulopenem etzadroxil (USAN)
    D11302 Cefiderocol (USAN)
    D11013 Cefiderocol sulfate tosylate (USAN)
    D10577 Ceftolozane sulfate and tazobactam sodium
  Monobactam
    D00240 Aztreonam (JP19/USP/INN)
    D06558 Aztreonam lysine (USAN)
    D12889 Aztreonam and avibactam
    D07625 Carumonam (INN)
    D01560 Carumonam sodium (JP19/USAN)
    D06144 Tigemonam dicholine (USAN)
    D05300 Oximonam (USAN/INN)
    D05302 Oximonam sodium (USAN)
    D04328 Gloximonam (USAN/INN)
    D05492 Pirazmonam sodium (USAN)
    D12187 Ancremonam (USAN)
  Carbapenem
    D08185 Meropenem (INN)
    D02222 Meropenem (USP)
    D07908 Ertapenem (INN)
    D04049 Ertapenem sodium (USAN)
    D03895 Doripenem (USAN/INN)
    D01836 Doripenem hydrate (JP19)
    D01057 Biapenem (JAN/USAN/INN)
    D09598 Tebipenem pivoxil (JAN/USAN/INN)
    D11421 Tebipenem pivoxil hydrobromide (USAN)
    D04515 Imipenem (INN)
    D00206 Imipenem (USP)
    D01048 Panipenem (JP19/INN)
    D01058 Lenapenem hydrochloride hydrate (JAN)
    D09022 Tomopenem (USAN/INN)
    D09658 Razupenem (USAN/INN)
    D09849 Ritipenem acoxil hydrate (JAN)
    D00344 Imipenem and cilastatin sodium (JP19)
    D11015 Meropenem and vaborbactam
    D02509 Panipenem and betamipron (JP19)
    D11621 Imipenem, cilastatin and relebactam
Cell wall biosynthesis inhibitor, other
  Glycopeptide
    D00212 Vancomycin (USP)
    D00926 Vancomycin hydrochloride (JP19/USP)
    D02142 Teicoplanin (JP19/USAN/INN)
    D06057 Telavancin hydrochloride (USAN)
    D03640 Dalbavancin (USAN/INN)
    D13218 Dalbavancin hydrochloride
    D05271 Oritavancin diphosphate (USAN)
    D02782 Actaplanin (USAN/INN)
    D03016 Avoparcin (USAN/INN)
    D05696 Ramoplanin (USAN/INN)
  Other peptidoglycan biosynthesis inhibitor
    D00877 Cycloserine (JP19/USP/INN)
    D04253 Fosfomycin (USAN/INN)
    D00925 Fosfomycin tromethamine (USP)
    D02187 Fosfomycin calcium hydrate (JP19)
    D02188 Fosfomycin sodium (JP19)
    D07995 Fosfomycin calcium
    D09788 Enramycin hydrochloride (JAN)
    D13037 Quabodepistat (USAN/INN)
Protein biosynthesis inhibitor
  Aminoglycoside
    D08531 Streptomycin (INN)
    D01350 Streptomycin sulfate (JP19/USP)
    D07432 Streptoduocin (BAN)
    D00063 Tobramycin (JP19/USP)
    D02542 Tobramycin sulfate (USP)
    D08013 Gentamicin (BAN)
    D01063 Gentamicin sulfate (JP19/USP)
    D00866 Kanamycin sulfate (USP)
    D03262 Kanamycin sulfate (JP19)
    D08260 Neomycin (INN)
    D01618 Neomycin sulfate (USP)
    D05141 Neomycin palmitate (USAN)
    D05142 Neomycin undecylenate (USAN)
    D02543 Amikacin (USP/INN)
    D00865 Amikacin sulfate (JP19/USP)
    D08268 Netilmicin (INN)
    D00867 Netilmicin sulfate (JAN/USP)
    D02544 Sisomicin (USAN/INN)
    D02181 Sisomicin sulfate (JAN/USP)
    D07811 Dibekacin (INN)
    D01753 Dibekacin sulfate (JP19)
    D08478 Ribostamycin (INN)
    D02209 Ribostamycin sulfate (JP19)
    D02545 Isepamicin (USAN/INN)
    D01826 Isepamicin sulfate (JP19)
    D07462 Arbekacin (INN)
    D01523 Arbekacin sulfate (JP19)
    D07497 Bekanamycin (INN)
    D01868 Bekanamycin sulfate (JP19)
    D10151 Plazomicin (USAN)
    D10655 Plazomicin sulfate (USAN)
    D08526 Spectinomycin (INN)
